# zinc finger protein IDD3/4/5/6/7/8/9/10/11/12/13
KEGG ortholog K25870
Symbol: IDD3S

Functional classification:
* KEGG Orthology (KO) > Brite Hierarchies > Protein families: genetic information processing > Transcription factors
* Transcription factors > Eukaryotic type > Zinc finger > Cys2His2 others

Genes in model organisms:
* Arabidopsis thaliana (thale cress): MGP, AT1G14580, IDD7, IDD5, IDD4, IDD11, AT3G45260, IDD12, JKD, NUC, AT5G60470
* Oryza sativa japonica (Japanese rice): 4326304, 4327319, 4327694, 4330280, 4336689, 4346276, 9272621

References:
* Long Y et al. Arabidopsis BIRD Zinc Finger Proteins Jointly Stabilize Tissue Boundaries by Confining the Cell Fate Regulator SHORT-ROOT and Contributing to Fate Specification. Plant Cell 27:1185-99 (2015) doi:10.1105/tpc.114.132407
* Yoshida H et al. DELLA protein functions as a transcriptional activator through the DNA binding of the indeterminate domain family proteins. Proc Natl Acad Sci U S A 111:7861-6 (2014) doi:10.1073/pnas.1321669111
